Ortholog: leucine-rich repeat-containing G protein-coupled receptor 4
KEGG ortholog K04309
Symbol: LGR4, GPR48

Pathways:
* Wnt signaling pathway (map04310)

Diseases:
* Osteoporosis (H01593)

Functional classification:
* KEGG Orthology (KO) > Brite Hierarchies > Protein families: signaling and cellular processes > G protein-coupled receptors
* G protein-coupled receptors > Rhodopsin family > Others > R-spondin

Genes in model organisms:
* Homo sapiens (human): LGR4
* Mus musculus (house mouse): Lgr4
* Rattus norvegicus (rat): Lgr4
* Danio rerio (zebrafish): lgr4

References:
* Mazerbourg S et al. Leucine-rich repeat-containing, G protein-coupled receptor 4 null mice exhibit intrauterine growth retardation associated with embryonic and perinatal lethality. Mol Endocrinol 18:2241-54 (2004) PMID:15192078
